DCBLD2
Type: protein
Organism: Homo sapiens
Identifier: Q96PD2
Protein name: Discoidin, CUB and LCCL domain-containing protein 2

Curated causal relations that act on it:
- ABL1 (Tyrosine-protein kinase ABL1) up-regulates the activity of DCBLD2 by phosphorylation.
  Evidence (PMID 29025973; Homo sapiens): SFKs and Abl differentially phosphorylate DCBLD1 and DCBLD2 at distinct tyrosine phosphorylation sites. We report that Src family kinases and Abl differentially promote the interaction between the CRKL-SH2 domain and DCBLD1 and DCBLD2, and while Src family kinases and Abl each promote DCBLD1 and DCBLD2 binding to the CRKL-SH2 domain, the effect of Abl is more pronounced for DCBLD1. 45999997={Domain=45999998 LikeProtein=1399} 45999998="sh2 domain" 45999999="sh2 domain"}
- FYN (Tyrosine-protein kinase Fyn) up-regulates the activity of DCBLD2 by phosphorylation at Tyr677 (LPITGPEyATPIIMD), Tyr732 (CSSAQAQyDTPKAGK), Tyr666 (GQEVYHAyAEPLPIT), Tyr621 (LQADSAEyAQPLVGG), Tyr655 (GYADLDPyNSPGQEV), Tyr750 (PAPDELVyQVPQSTQ), Tyr565 (KKKTEGTyDLPYWDR).
  Evidence (PMID 23770091; in vitro; done): Mutagenesis analysis of ESDN's seven intracellular tyrosines in YxxP motifs found several contribute to the binding of ESDN to the SH2 domains of both CrkCT10 regulator of kinase Crk-Like (CrkL) and a representative SFK Fyn. Quantitative mass spectrometry showed that at least three of these (Y565, Y621 and Y750), as well as non-YxxP Y715, are reversibly phosphorylated. SFK activity was shown to be sufficient, but not required for the interaction between ESDN and the CrkL-SH2 domain. Finally, antibody-mediated ESDN clustering induces ESDN tyrosine phosphorylation and CrkL-SH2 binding.